A KEGG ortholog group

Functional classification
* KEGG Orthology (KO) > Not Included in Pathway or Brite > Unclassified: signaling and cellular processes > Signaling proteins

The ortholog described above: protein ILRUN
KEGG ortholog K28197
Symbol: ILRUN

Genes in model organisms
* Homo sapiens (human): ILRUN
* Mus musculus (house mouse): Ilrun
* Drosophila melanogaster (fruit fly): CG5445
* Rattus norvegicus (rat): Ilrun
* Danio rerio (zebrafish): ilrun

References
* Ambrose RL et al. C6orf106 is a novel inhibitor of the interferon-regulatory factor 3-dependent innate antiviral response. J Biol Chem 293:10561-10573 (2018) doi:10.1074/jbc.RA117.001491
